Organism: Homo sapiens

Regulation collected from pathway and interaction resources:
- AGT (Angiotensinogen) acts on [this gene product] [CellTalkDB, HPRD, LRdb; PMID 29900035, 1756856]
- SLITRK1 (SLIT and NTRK-like protein 1) acts on [this gene product] [Cellinker; PMID 32589946]
- Signalling regulators without a cited paper, each activates [this gene product]: HLA-E [Wang]
- AR (Androgen receptor) regulates transcription of [this gene product] [HTRIdb; PMID 20610535]
- FOXP3 (Forkhead box protein P3) regulates transcription of [this gene product] [HTRIdb; PMID 20554955]
- Transcription factors without a cited paper, each regulates transcription of [this gene product]: E2F1 [PAZAR, RegNetwork, TRED, DoRothEA confidence A]
- hsa-miR-125b targets the mRNA of [this gene product] [miRTarBase; PMID 24098452]

Intercellular roles and location: cell surface, cell surface enzyme, cell surface peptidase, extracellular, intracellular, plasma membrane, transmembrane, transmembrane predicted

Target: ENPEP
Identifier: Q07075
Protein name: Glutamyl aminopeptidase